# L-selectin (gene SELL, UniProt P14151, HMDBP02394, locus 1q23-q25); also called CD62 antigen-like family member L, CD62L antigen, LAM-1, LECAM1, Leukocyte adhesion molecule 1, Leukocyte surface antigen Leu-8, Leukocyte-endothelial cell adhesion molecule 1, Lymph node homing receptor, TQ1, gp90-MEL

Organism: Homo sapiens
Type: enzyme
Location: Membrane; Single-pass type I membrane protein
General function: Involved in binding
Specific function: Cell surface adhesion protein. Mediates the adherence of lymphocytes to endothelial cells of high endothelial venules in peripheral lymph nodes. Promotes initial tethering and rolling of leukocytes in endothelia
Domains: Sushi (PF00084), Lectin_C (PF00059), EGF (PF00008)

## Associated metabolites
3-O-Sulfogalactosylceramide (d18:1/24:0) (PMID 7534512)

## Gene Ontology
Component: cell part; membrane
Function: binding
Process: cell adhesion; cellular process

## References
PMID 19349973, PMID 14702039, PMID 16710414, PMID 16335952, PMID 12403782, PMID 12736247, PMID 2664786, PMID 2473156, PMID 2509939, PMID 2663882, PMID 1692315, PMID 7488174